Possible Homo sapiens genes, matched automatically to the figure's text: TSLP, CD4, CD40, PIGR

Caption: Architecture of intestinal TD and TI IgA responses. Antigen-sampling DCs receive conditioning signals from TLR-activated IECs through TSLP and RA and thereafter differentiate into various DC subsets releasing TGF-β, IL-10, RA, and nitric oxide. These DCs initiate TD IgA responses in Peyer’s patches by inducing TH2, Treg, and Treg-derived TFH cells that activate follicular B cells through CD40L, TGF-β, IL-4, IL-10, and IL-21. IgA-expressing B cells emerging from this TD pathway differentiate into plasma cells in mesenteric lymph nodes and lamina propria. Plasma cells release IgA dimers and IgA oligomers comprising a joining (J) chain that binds to the polymeric immunoglobulin receptor (pIgR) on the basolateral membrane of IECs. This binding triggers endocytosis of polymeric IgA, protease-mediated cleavage of pIgR, and formation of a pIgR-derived secretory component protein that remains associated with the polymeric IgA-J chain complex to form secretory IgA (SIgA). This latter traffics toward the apical membrane of IECs and ultimately gets transcytosed onto the mucosal surface, where it recognizes dietary antigens, commensal bacteria, and pathogens with both high- and low-affinity binding modes. In the lamina propria DCs and IECs can initiate TI IgA responses, including sequential switching from IgA1 to IgA2, by releasing BAFF, APRIL, and RA in response to TLR stimulation by microbial ligands. TSLP from IECs further amplifies IgA production by enhancing DC production of BAFF and APRIL. Together with RA, BAFF and APRIL from DCs and IECs can stimulate plasma cell differentiation and survival in addition to eliciting IgA CSR and production.
Paper: Innate signals in mucosal immunoglobulin class switching. Irene Puga, et al. J Allergy Clin Immunol. ;126(5):889-897. PMC3047474, F1
Pathway figure: Architecture of intestinal TD and TI IgA responses
